ARA6, Rab-like GTP-ase (Arabidopsis thaliana)
=============================================

Lipid-related gene in the LIPID MAPS Proteome Database (LMP011236). Gene ID 824649. UniProt Q9CB01.

Synonyms: ARA-6; ARA6; ATRAB5C; ATRABF1; RABF1
Alternate names: Rab-like GTP-ase
Summary: Encodes a novel Rab-like GTP-ase that is localized to the peripheral membrane of the endosome.
Function: Endosomal protein probably involved in endocytosis. Probably not involved in vacuolar trafficking. {ECO:0000269 PubMed:11532937, ECO:0000269 PubMed:12724533}.
Induction: Activated by VPS9A. {ECO:0000269 PubMed:18055610}.
Ptm: Although this sequence lacks the C-terminal cysteine motifs subject to isoprenylation in other Rab proteins, it does have N- terminal N-myristoylation and S-palmitoylation. {ECO:0000269 PubMed:11532937, ECO:0000269 PubMed:23482856}.
Similarity: Belongs to the small GTPase superfamily. Rab family. {ECO:0000305}.
Subcellular Location: Early endosome membrane. Endosome membrane. Cell membrane; Lipid-anchor.
Subunit: Interacts with VPS9A. {ECO:0000269 PubMed:18055610}.
Tissue Specificity: Widely expressed. {ECO:0000269 PubMed:11532937}.
GO function: GTP binding (IEA); GTPase activity (IDA)
GO process: GTP catabolic process (IDA); early endosome to late endosome transport (IMP); endocytosis (IEA); protein transport (IEA); small GTPase mediated signal transduction (IEA)
GO component: cytoplasmic side of endosome membrane (IDA); early endosome (IDA); endosome (IDA); plasma membrane (IEA)
Domains: P-loop containing nucleoside triphosphate hydrolase; Small GTP-binding protein domain; Small GTPase superfamily; Small GTPase superfamily, Rab type